# NIPBL-RAD21-SMC1A complex

Organism: Homo sapiens
Source: CORUM
Cell line: Primary dermal fibroblasts from individuals with Cornelia de Lange syndrome 1
Purification: coimmunoprecipitation
Reference: PMID 34315879

Subunits (3):
- NIPBL (NIPBL cohesin loading factor): Nipped-B-like protein
- RAD21 (RAD21 cohesin complex component): Double-strand-break repair protein rad21 homolog
- SMC1A (structural maintenance of chromosomes 1A): Structural maintenance of chromosomes protein 1A

Functions: chromatin
